An enzyme

## Reaction
  XMP + diphosphate = 5-phospho-alpha-D-ribose 1-diphosphate + xanthine

## Reactions in KEGG
  GMP + Diphosphate <=> Guanine + 5-Phospho-alpha-D-ribose 1-diphosphate (R01229)
  Xanthosine 5'-phosphate + Diphosphate <=> Xanthine + 5-Phospho-alpha-D-ribose 1-diphosphate (R02142)

## Substrates
  XMP; diphosphate

## Products
  5-phospho-alpha-D-ribose 1-diphosphate; xanthine

## Pathways
  Purine metabolism (map00230)
  Metabolic pathways (map01100)
  Biosynthesis of secondary metabolites (map01110)

This enzyme is xanthine phosphoribosyltransferase.
EC 2.4.2.22
Class: Transferases > Glycosyltransferases > Pentosyltransferases
Systematic name: XMP:diphosphate 5-phospho-alpha-D-ribosyltransferase
Also called: Xan phosphoribosyltransferase; xanthosine 5'-phosphate pyrophosphorylase; xanthylate pyrophosphorylase; xanthylic pyrophosphorylase; XMP pyrophosphorylase; 5-phospho-alpha-D-ribose-1-diphosphate:xanthine phospho-D-ribosyltransferase; 9-(5-phospho-beta-D-ribosyl)xanthine:diphosphate 5-phospho-alpha-D-ribosyltransferase

## Orthologs
  xanthine phosphoribosyltransferase (gpt, K00769): E. coli gpt
  xanthine phosphoribosyltransferase (xpt, K03816)

## History
  EC 2.4.2.22 created 1972

## References
  Krenitsky TA et al. Guanine and xanthine phosphoribosyltransfer activities of Lactobacillus casei and Escherichia coli. Their relationship to hypoxanthine and adenine phosphoribosyltransfer activities. J Biol Chem 245:2605-11 (1970) PMID:4910918
